Caption: (A) General hydroxamate siderophore synthesis pathway. L-ornithine is hydroxylated by SidA, followed by acetylation by SidL. The peptide is synthesized by peptide synthetase SidC, yielding, in this example, desferri-ferricrocin. (B) Chemical structures of key iron-chelating agents and related compounds: deferoxamine (also called desferrioxamine B), a trihydroxamic acid siderophore; deferiprone, a bidentate hydroxypyridinone chelator; deferasirox, a tridentate chelator; and protoporphyrin, a precursor in heme biosynthesis
Paper: Iron acquisition strategies in pathogenic fungi. Kathryn Takemura, et al. mBio. 2025 Jun;16(6). PMC12153323, F2
Pathway figure: General hydroxamate siderophore synthesis pathway
